Pathway figure: A model of the rapid glucocorticoid actions in PVN parvocellular neurons
Paper: Nongenomic Glucocorticoid Inhibition via Endocannabinoid Release in the Hypothalamus: A Fast Feedback Mechanism. Shi Di, et al. J Neurosci. 2003 Jun 15;23(12):4850-4857. PMC6741208, Figure 6

Caption: A model of the rapid glucocorticoid actions in PVN parvocellular neurons. The proposed mechanisms include glucocorticoid (CORT) binding to a G-protein-coupled glucocorticoid receptor (GRmb) and activation of an intracellular signaling pathway (dashed arrow) that leads to endocannabinoid synthesis (+). Endocannabinoid (CB) is released from the PVN neuron and binds to a G-protein-coupled CB1 cannabinoid receptor (CBR) on presynaptic glutamate terminals, activating a signaling cascade (dashed arrow) that leads to the inhibition of glutamate (GLU) release onto the PVN neuron-leading to decreased PVN neuronal activity and hormone secretion.
